# ArgR regulon

Organism: Bacteroides ovatus ATCC 8483
Source: RegPrecise 3
Regulator type: Transcription factor
Regulation mode: repressor
Size: 5 genes in 1 operons
Method: comparative genomics reconstruction; positions are relative to the first gene's start codon

Regulated operons:
- argR-argA2-argG-argC-argD. Site: TTAGAATAATTATACAAT at -16 (score 6). Genes: argR (BACOVA_03592): Arginine regulatory protein ArgR; argA2 (BACOVA_03591): Predicted N-succinyl-L-glutamate synthase (EC 2.3.1.-); argG (BACOVA_03590): Argininosuccinate synthase (EC 6.3.4.5); argC (BACOVA_03589): N-acetyl-gamma-glutamyl-phosphate reductase (EC 1.2.1.38); argD (BACOVA_03588): Acetylornithine aminotransferase (EC 2.6.1.11).

Biological process: Arginine biosynthesis
Effector: Arginine
Regulator family: ArgR
Regulator locus tag: BACOVA_03592
Regulog: ArgR - Bacteroidaceae
